MNXR191732: reaction in the MetaNetX namespace

Reaction: emodin = chrysophanol
Not balanced or not checked.

The same reaction in each source database:
- MetaCyc RXN-8404: emodin => chrysophanol
